Relations of Homo sapiens EML2-AS1 in Comparative Toxicogenomics Database, through Pathway Commons

EML2-AS1 is affected by aflatoxin B1 [PMID 32234424]; benzo[a]pyrene [PMID 32234424]; cisplatin [PMID 27392435]; cyclosporin A [PMID 27989131]; formaldehyde [PMID 27664576]; hydroquinone [PMID 31256213]; sodium arsenite [PMID 29301061, 34032870].